MNXR170180: reaction in the MetaNetX namespace

Reaction: (14R,15S)-epoxy-(5Z,8Z,11Z)-eicosatrienoate + H2O = (14R,15R)-dihydroxy-(5Z,8Z,11Z)-eicosatrienoate
Mass and charge balanced.

The same reaction in each source database:
- Rhea 53976: (14R,15S)-epoxy-(5Z,8Z,11Z)-eicosatrienoate + H2O = (14R,15R)-dihydroxy-(5Z,8Z,11Z)-eicosatrienoate
